Complex: SERPINA3-CTSG complex
Species: Homo sapiens
Database: CORUM
Functions: protein processing
Purification: surface plasmon resonance
Reference: PMID 15131125

Subunits (2):
- CTSG (cathepsin G): Cathepsin G
- SERPINA3 (serpin family A member 3): Alpha-1-antichymotrypsin
